Dexamethasone (part 18 of 23)
Mus musculus, Comparative Toxicogenomics Database, MeSH D003907

- [Dexamethasone co-treated with 1-Methyl-3-isobutylxanthine co-treated with INS1 protein] results in increased fat cell differentiation, in 3T3-L1 Cells (PMID 12496288, 18586010, 25338179)
- [Dexamethasone co-treated with 1-Methyl-3-isobutylxanthine co-treated with INS1 protein] results in increased fat cell differentiation, in Embryo, Mammalian, Cell Line, Tumor (PMID 28291828)
- [Dexamethasone co-treated with 1-Methyl-3-isobutylxanthine co-treated with INS1 protein] results in increased fat cell differentiation, in Skull, Bone Marrow, Stromal Cells, Cell Line (PMID 34323617)
- [Dexamethasone co-treated with 1-Methyl-3-isobutylxanthine co-treated with INS1 protein] results in increased fat cell differentiation, in Mesenchymal Stem Cells, Cells, Cultured (PMID 28921615)
- [[Dexamethasone co-treated with 1-Methyl-3-isobutylxanthine co-treated with INS1 protein] results in increased fat cell differentiation] which affects the expression of CBS mRNA, in 3T3-L1 Cells (PMID 31154084)
- [[Dexamethasone co-treated with 1-Methyl-3-isobutylxanthine co-treated with INS1 protein] results in increased fat cell differentiation] which affects the expression of CEBPA mRNA, in 3T3-L1 Cells (PMID 31154084)
- [[Dexamethasone co-treated with 1-Methyl-3-isobutylxanthine co-treated with INS1 protein] results in increased fat cell differentiation] which affects the expression of DGAT1 mRNA, in 3T3-L1 Cells (PMID 31154084)
- [[Dexamethasone co-treated with 1-Methyl-3-isobutylxanthine co-treated with INS1 protein] results in increased fat cell differentiation] which affects the expression of FABP4 mRNA, in 3T3-L1 Cells (PMID 31154084)
- [[Dexamethasone co-treated with 1-Methyl-3-isobutylxanthine co-treated with INS1 protein] results in increased fat cell differentiation] which affects the expression of FASN mRNA, in 3T3-L1 Cells (PMID 31154084)
- [[Dexamethasone co-treated with 1-Methyl-3-isobutylxanthine co-treated with INS1 protein] results in increased fat cell differentiation] which affects the expression of IL6 mRNA, in 3T3-L1 Cells (PMID 31154084)
- [[Dexamethasone co-treated with 1-Methyl-3-isobutylxanthine co-treated with INS1 protein] results in increased fat cell differentiation] which affects the expression of LIPE mRNA, in 3T3-L1 Cells (PMID 31154084)
- [[Dexamethasone co-treated with 1-Methyl-3-isobutylxanthine co-treated with INS1 protein] results in increased fat cell differentiation] which affects the expression of PNPLA2 mRNA, in 3T3-L1 Cells (PMID 31154084)
- [[Dexamethasone co-treated with 1-Methyl-3-isobutylxanthine co-treated with INS1 protein] results in increased fat cell differentiation] which affects the expression of PPARG mRNA, in 3T3-L1 Cells (PMID 31154084)
- [[Dexamethasone co-treated with 1-Methyl-3-isobutylxanthine co-treated with INS1 protein] results in increased fat cell differentiation] which affects the expression of SLC2A4 mRNA, in 3T3-L1 Cells (PMID 31154084)
- [[Dexamethasone co-treated with 1-Methyl-3-isobutylxanthine co-treated with INS1 protein] results in increased fat cell differentiation] which results in increased abundance of Hydrogen Sulfide, in 3T3-L1 Cells (PMID 31154084)
- [[Dexamethasone co-treated with 1-Methyl-3-isobutylxanthine co-treated with INS1 protein] results in increased fat cell differentiation] which results in increased expression of ADIPOQ mRNA, in 3T3-L1 Cells (PMID 31154084)
- [[Dexamethasone co-treated with 1-Methyl-3-isobutylxanthine co-treated with INS1 protein] results in increased fat cell differentiation] which results in increased expression of CEBPA mRNA, in 3T3-L1 Cells (PMID 32017950)
- [[Dexamethasone co-treated with 1-Methyl-3-isobutylxanthine co-treated with INS1 protein] results in increased fat cell differentiation] which results in increased expression of CEBPA protein, in 3T3-L1 Cells (PMID 32017950)
- [[Dexamethasone co-treated with 1-Methyl-3-isobutylxanthine co-treated with INS1 protein] results in increased fat cell differentiation] which results in increased expression of CTH mRNA, in 3T3-L1 Cells (PMID 31154084)
- [[Dexamethasone co-treated with 1-Methyl-3-isobutylxanthine co-treated with INS1 protein] results in increased fat cell differentiation] which results in increased expression of FABP4 mRNA, in 3T3-L1 Cells (PMID 32017950)
- [[Dexamethasone co-treated with 1-Methyl-3-isobutylxanthine co-treated with INS1 protein] results in increased fat cell differentiation] which results in increased expression of FABP4 protein, in 3T3-L1 Cells (PMID 12496288, 32017950)
- [[Dexamethasone co-treated with 1-Methyl-3-isobutylxanthine co-treated with INS1 protein] results in increased fat cell differentiation] which results in increased expression of PLIN1 mRNA, in 3T3-L1 Cells (PMID 31154084)
- [[Dexamethasone co-treated with 1-Methyl-3-isobutylxanthine co-treated with INS1 protein] results in increased fat cell differentiation] which results in increased expression of PPARG mRNA, in 3T3-L1 Cells (PMID 32017950)
- [[Dexamethasone co-treated with 1-Methyl-3-isobutylxanthine co-treated with INS1 protein] results in increased fat cell differentiation] which results in increased expression of PPARG protein, in 3T3-L1 Cells (PMID 32017950)
- [[Dexamethasone co-treated with 1-Methyl-3-isobutylxanthine co-treated with INS1 protein] results in increased fat cell differentiation] which results in increased lipid biosynthetic process, in 3T3-L1 Cells (PMID 31154084)
- [[Dexamethasone co-treated with 1-Methyl-3-isobutylxanthine co-treated with INS1 protein] results in increased fat cell differentiation] which results in increased phosphorylation of AKT1 protein, in 3T3-L1 Cells (PMID 32017950)
- [Dexamethasone co-treated with 1-Methyl-3-isobutylxanthine co-treated with INS protein] results in increased fat cell differentiation, in 3T3-L1 Cells (PMID 28849599, 32473317, 32522588)
- [Dexamethasone co-treated with 1-Methyl-3-isobutylxanthine co-treated with INS protein] results in increased fat cell differentiation, in Skull, Bone Marrow, Stromal Cells, Cell Line (PMID 32473317)
- [Dexamethasone co-treated with INS1 protein co-treated with 1-Methyl-3-isobutylxanthine] results in increased fat cell differentiation, in 3T3-L1 Cells (PMID 29704545)
- [Dexamethasone co-treated with INS1 protein co-treated with 1-Methyl-3-isobutylxanthine] results in increased fat cell differentiation, in 3T3-L1 Cells, Fibroblasts (PMID 29094436)
- [Dexamethasone co-treated with Rosiglitazone co-treated with INS1 protein] results in increased fat cell differentiation, in 3T3-L1 Cells (PMID 28625492)
- [[Dexamethasone co-treated with Rosiglitazone co-treated with INS1 protein] results in increased fat cell differentiation] which results in increased lipid biosynthetic process, in 3T3-L1 Cells (PMID 28625492)
- Dexamethasone inhibits the reaction [[Dexamethasone co-treated with 1-Methyl-3-isobutylxanthine co-treated with INS protein] results in increased fat cell differentiation], in 3T3-L1 Cells (PMID 32473317)
- Dexamethasone results in increased fat cell differentiation, in 3T3-L1 Cells (PMID 37142754)
- enilconazole inhibits the reaction [[Ascorbic Acid co-treated with beta-glycerophosphoric acid co-treated with Dexamethasone co-treated with INS protein] results in increased fat cell differentiation], in Bone Marrow, Stromal Cells, Cells, Cultured (PMID 32473317)
- enilconazole inhibits the reaction [[Dexamethasone co-treated with 1-Methyl-3-isobutylxanthine co-treated with INS protein] results in increased fat cell differentiation], in Skull, Bone Marrow, Stromal Cells, Cell Line (PMID 32473317)
- fatostatin inhibits the reaction [[[Dexamethasone co-treated with 1-Methyl-3-isobutylxanthine co-treated with INS1 protein] results in increased fat cell differentiation] which results in increased expression of FABP4 protein], in 3T3-L1 Cells (PMID 12496288)
- Fenthion promotes the reaction [[Ascorbic Acid co-treated with beta-glycerophosphoric acid co-treated with Dexamethasone co-treated with INS protein] results in increased fat cell differentiation], in Bone Marrow, Stromal Cells, Cells, Cultured (PMID 32473317)
- Fenthion promotes the reaction [[Dexamethasone co-treated with 1-Methyl-3-isobutylxanthine co-treated with INS protein] results in increased fat cell differentiation], in 3T3-L1 Cells (PMID 32473317)
- Fenthion promotes the reaction [[Dexamethasone co-treated with 1-Methyl-3-isobutylxanthine co-treated with INS protein] results in increased fat cell differentiation], in Skull, Bone Marrow, Stromal Cells, Cell Line (PMID 32473317)
- fluazinam inhibits the reaction [[Dexamethasone co-treated with 1-Methyl-3-isobutylxanthine co-treated with INS protein] results in increased fat cell differentiation], in 3T3-L1 Cells (PMID 32473317)
- flusilazole inhibits the reaction [[Dexamethasone co-treated with 1-Methyl-3-isobutylxanthine co-treated with INS protein] results in increased fat cell differentiation], in Skull, Bone Marrow, Stromal Cells, Cell Line (PMID 32473317)
- Genistein promotes the reaction [[1-Methyl-3-isobutylxanthine co-treated with Dexamethasone co-treated with INS protein] results in increased fat cell differentiation], in 3T3-L1 Cells (PMID 30920877)
- [Genistein promotes the reaction [[1-Methyl-3-isobutylxanthine co-treated with Dexamethasone co-treated with INS protein] results in increased fat cell differentiation]] which results in increased expression of FABP4 mRNA, in 3T3-L1 Cells (PMID 30920877)
- [Genistein promotes the reaction [[1-Methyl-3-isobutylxanthine co-treated with Dexamethasone co-treated with INS protein] results in increased fat cell differentiation]] which results in increased expression of PCK1 mRNA, in 3T3-L1 Cells (PMID 30920877)
- [Genistein promotes the reaction [[1-Methyl-3-isobutylxanthine co-treated with Dexamethasone co-treated with INS protein] results in increased fat cell differentiation]] which results in increased expression of PLAAT3 mRNA, in 3T3-L1 Cells (PMID 30920877)
- GYY 4137 affects the reaction [[[Dexamethasone co-treated with 1-Methyl-3-isobutylxanthine co-treated with INS1 protein] results in increased fat cell differentiation] which affects the expression of FABP4 mRNA], in 3T3-L1 Cells (PMID 31154084)
- GYY 4137 affects the reaction [[[Dexamethasone co-treated with 1-Methyl-3-isobutylxanthine co-treated with INS1 protein] results in increased fat cell differentiation] which affects the expression of FASN mRNA], in 3T3-L1 Cells (PMID 31154084)
- GYY 4137 affects the reaction [[[Dexamethasone co-treated with 1-Methyl-3-isobutylxanthine co-treated with INS1 protein] results in increased fat cell differentiation] which affects the expression of PPARG mRNA], in 3T3-L1 Cells (PMID 31154084)
- GYY 4137 affects the reaction [[[Dexamethasone co-treated with 1-Methyl-3-isobutylxanthine co-treated with INS1 protein] results in increased fat cell differentiation] which affects the expression of SLC2A4 mRNA], in 3T3-L1 Cells (PMID 31154084)
- GYY 4137 promotes the reaction [[[Dexamethasone co-treated with 1-Methyl-3-isobutylxanthine co-treated with INS1 protein] results in increased fat cell differentiation] which results in increased expression of ADIPOQ mRNA], in 3T3-L1 Cells (PMID 31154084)
- hispidulin inhibits the reaction [[1-Methyl-3-isobutylxanthine co-treated with Dexamethasone co-treated with INS protein co-treated with Indomethacin] results in increased fat cell differentiation], in 3T3-L1 Cells (PMID 30055130)
- [INS1 protein co-treated with 1-Methyl-3-isobutylxanthine co-treated with Dexamethasone] results in increased fat cell differentiation, in 3T3-L1 Cells (PMID 24646949, 33026256, 33203037)
- [INS1 protein co-treated with 1-Methyl-3-isobutylxanthine co-treated with Dexamethasone] results in increased fat cell differentiation, in Embryo, Mammalian, Cell Line, Tumor (PMID 24646949)
- [INS1 protein co-treated with Dexamethasone co-treated with 1-Methyl-3-isobutylxanthine co-treated with Troglitazone] results in increased fat cell differentiation, in Fibroblasts, Cell Line, Tumor (PMID 26117538)
- [INS1 protein co-treated with Dexamethasone co-treated with 1-Methyl-3-isobutylxanthine] results in increased fat cell differentiation, in 3T3 Cells (PMID 24576443)
- [INS1 protein co-treated with Dexamethasone co-treated with 1-Methyl-3-isobutylxanthine] results in increased fat cell differentiation, in Fibroblasts, Cells, Cultured (PMID 24576443)
- [INS1 protein co-treated with Dexamethasone co-treated with 1-Methyl-3-isobutylxanthine] results in increased fat cell differentiation, in 3T3-L1 Cells (PMID 2523799, 26996129, 27085773)
- INS1 protein inhibits the reaction [Vitamin K 3 inhibits the reaction [[1-Methyl-3-isobutylxanthine co-treated with Dexamethasone co-treated with INS1 protein] results in increased fat cell differentiation]], in 3T3-L1 Cells (PMID 33945810)
- INS1 protein inhibits the reaction [[Vitamin K 3 inhibits the reaction [[1-Methyl-3-isobutylxanthine co-treated with Dexamethasone co-treated with INS1 protein] results in increased fat cell differentiation]] which results in decreased expression of PPARG protein], in 3T3-L1 Cells (PMID 33945810)
- INS1 protein inhibits the reaction [[Vitamin K 3 inhibits the reaction [[1-Methyl-3-isobutylxanthine co-treated with Dexamethasone co-treated with INS1 protein] results in increased fat cell differentiation]] which results in increased secretion of Glycerol], in 3T3-L1 Cells, Extracellular Fluid (PMID 33945810)
- JMJD6 mutant form inhibits the reaction [[INS1 protein co-treated with Dexamethasone co-treated with 1-Methyl-3-isobutylxanthine co-treated with Troglitazone] results in increased fat cell differentiation], in Fibroblasts, Cell Line, Tumor (PMID 26117538)
- (+)-JQ1 compound inhibits the reaction [[INS1 protein co-treated with Dexamethasone co-treated with 1-Methyl-3-isobutylxanthine co-treated with Troglitazone] results in increased fat cell differentiation], in Fibroblasts, Cell Line, Tumor (PMID 26117538)
- lanthanide nitrate affects the reaction [[1-Methyl-3-isobutylxanthine co-treated with Dexamethasone co-treated with Insulin] results in increased fat cell differentiation], in 3T3-L1 Cells (PMID 36065135)
- [lanthanide nitrate affects the reaction [[1-Methyl-3-isobutylxanthine co-treated with Dexamethasone co-treated with Insulin] results in increased fat cell differentiation]] which affects the expression of CDK2 protein, in 3T3-L1 Cells (PMID 36065135)
- [lanthanide nitrate affects the reaction [[1-Methyl-3-isobutylxanthine co-treated with Dexamethasone co-treated with Insulin] results in increased fat cell differentiation]] which affects the localization of CCND1 protein, in 3T3-L1 Cells (PMID 36065135)
- [lanthanide nitrate affects the reaction [[1-Methyl-3-isobutylxanthine co-treated with Dexamethasone co-treated with Insulin] results in increased fat cell differentiation]] which results in decreased G0 to G1 transition, in 3T3-L1 Cells (PMID 36065135)
- [lanthanide nitrate affects the reaction [[1-Methyl-3-isobutylxanthine co-treated with Dexamethasone co-treated with Insulin] results in increased fat cell differentiation]] which results in increased G2/M transition of mitotic cell cycle, in 3T3-L1 Cells (PMID 36065135)
- [lanthanide nitrate affects the reaction [[1-Methyl-3-isobutylxanthine co-treated with Dexamethasone co-treated with Insulin] results in increased fat cell differentiation]] which results in increased mitotic S phase, in 3T3-L1 Cells (PMID 36065135)
- LG 100268 promotes the reaction [[Dexamethasone co-treated with 1-Methyl-3-isobutylxanthine co-treated with INS protein] results in increased fat cell differentiation], in Skull, Bone Marrow, Stromal Cells, Cell Line (PMID 32473317)
- mansonone C inhibits the reaction [[[Dexamethasone co-treated with Rosiglitazone co-treated with INS1 protein] results in increased fat cell differentiation] which results in increased lipid biosynthetic process], in 3T3-L1 Cells (PMID 28625492)
- mansonone G analog inhibits the reaction [[[Dexamethasone co-treated with Rosiglitazone co-treated with INS1 protein] results in increased fat cell differentiation] which results in increased lipid biosynthetic process], in 3T3-L1 Cells (PMID 28625492)
- mansonone G inhibits the reaction [[[Dexamethasone co-treated with Rosiglitazone co-treated with INS1 protein] results in increased fat cell differentiation] which results in increased lipid biosynthetic process], in 3T3-L1 Cells (PMID 28625492)
- Methylmercury Compounds promotes the reaction [[1-Methyl-3-isobutylxanthine co-treated with Dexamethasone co-treated with INS protein] results in increased fat cell differentiation], in 3T3-L1 Cells (PMID 36708982)
- [Methylmercury Compounds promotes the reaction [[1-Methyl-3-isobutylxanthine co-treated with Dexamethasone co-treated with INS protein] results in increased fat cell differentiation]] which affects the expression of SCD2 mRNA, in 3T3-L1 Cells (PMID 36708982)
- [Methylmercury Compounds promotes the reaction [[1-Methyl-3-isobutylxanthine co-treated with Dexamethasone co-treated with INS protein] results in increased fat cell differentiation]] which results in increased expression of ADIPOQ mRNA, in 3T3-L1 Cells (PMID 36708982)
- [Methylmercury Compounds promotes the reaction [[1-Methyl-3-isobutylxanthine co-treated with Dexamethasone co-treated with INS protein] results in increased fat cell differentiation]] which results in increased expression of ADIPOQ protein, in 3T3-L1 Cells (PMID 36708982)
- [Methylmercury Compounds promotes the reaction [[1-Methyl-3-isobutylxanthine co-treated with Dexamethasone co-treated with INS protein] results in increased fat cell differentiation]] which results in increased expression of FABP4 mRNA, in 3T3-L1 Cells (PMID 36708982)
- [Methylmercury Compounds promotes the reaction [[1-Methyl-3-isobutylxanthine co-treated with Dexamethasone co-treated with INS protein] results in increased fat cell differentiation]] which results in increased expression of FABP4 protein, in 3T3-L1 Cells (PMID 36708982)
- [Methylmercury Compounds promotes the reaction [[1-Methyl-3-isobutylxanthine co-treated with Dexamethasone co-treated with INS protein] results in increased fat cell differentiation]] which results in increased expression of FASN mRNA, in 3T3-L1 Cells (PMID 36708982)
- [Methylmercury Compounds promotes the reaction [[1-Methyl-3-isobutylxanthine co-treated with Dexamethasone co-treated with INS protein] results in increased fat cell differentiation]] which results in increased expression of MAP1LC3B mRNA, in 3T3-L1 Cells (PMID 36708982)
- [Methylmercury Compounds promotes the reaction [[1-Methyl-3-isobutylxanthine co-treated with Dexamethasone co-treated with INS protein] results in increased fat cell differentiation]] which results in increased expression of PPARG mRNA, in 3T3-L1 Cells (PMID 36708982)
- [Methylmercury Compounds promotes the reaction [[1-Methyl-3-isobutylxanthine co-treated with Dexamethasone co-treated with INS protein] results in increased fat cell differentiation]] which results in increased expression of PPARG protein, in 3T3-L1 Cells (PMID 36708982)
- [Methylmercury Compounds promotes the reaction [[1-Methyl-3-isobutylxanthine co-treated with Dexamethasone co-treated with INS protein] results in increased fat cell differentiation]] which results in increased expression of SCD1 mRNA, in 3T3-L1 Cells (PMID 36708982)
- [Methylmercury Compounds promotes the reaction [[1-Methyl-3-isobutylxanthine co-treated with Dexamethasone co-treated with INS protein] results in increased fat cell differentiation]] which results in increased expression of SQSTM1 mRNA, in 3T3-L1 Cells (PMID 36708982)
- [Methylmercury Compounds promotes the reaction [[1-Methyl-3-isobutylxanthine co-treated with Dexamethasone co-treated with INS protein] results in increased fat cell differentiation]] which results in increased expression of SQSTM1 protein, in 3T3-L1 Cells (PMID 36708982)
- MIR155 inhibits the reaction [[2-ethylhexyldiphenylphosphate co-treated with Dexamethasone co-treated with 1-Methyl-3-isobutylxanthine co-treated with INS1 protein] results in increased fat cell differentiation], in 3T3-L1 Cells (PMID 36764644)
- MIR155 inhibits the reaction [[[2-ethylhexyldiphenylphosphate co-treated with Dexamethasone co-treated with 1-Methyl-3-isobutylxanthine co-treated with INS1 protein] results in increased fat cell differentiation] which results in increased lipid droplet formation], in 3T3-L1 Cells (PMID 36764644)
- [mono-(2-ethylhexyl)phthalate co-treated with Dexamethasone co-treated with 1-Methyl-3-isobutylxanthine co-treated with INS1 protein] results in increased fat cell differentiation, in Mesenchymal Stem Cells, Cells, Cultured (PMID 28921615)
- N-(2-chloro-4-pyridyl)-N'-phenylurea inhibits the reaction [[Dexamethasone co-treated with 1-Methyl-3-isobutylxanthine co-treated with INS protein] results in increased fat cell differentiation], in Skull, Bone Marrow, Stromal Cells, Cell Line (PMID 32473317)
- [N-phenylmaleimide analog co-treated with 1-Methyl-3-isobutylxanthine co-treated with Dexamethasone co-treated with INS1 protein] results in increased fat cell differentiation, in 3T3-L1 Cells (PMID 27507602)
- [N-phenylmaleimide co-treated with 1-Methyl-3-isobutylxanthine co-treated with Dexamethasone co-treated with INS1 protein] results in increased fat cell differentiation, in 3T3-L1 Cells (PMID 27507602)
- perfluorobutanesulfonic acid promotes the reaction [Rosiglitazone promotes the reaction [[1-Methyl-3-isobutylxanthine co-treated with INS1 protein co-treated with Dexamethasone] results in increased fat cell differentiation]], in 3T3-L1 Cells (PMID 34800597)
- perfluorobutyric acid affects the reaction [Rosiglitazone promotes the reaction [[1-Methyl-3-isobutylxanthine co-treated with INS1 protein co-treated with Dexamethasone] results in increased fat cell differentiation]], in 3T3-L1 Cells (PMID 34800597)
- perfluorodecanoic acid promotes the reaction [Rosiglitazone promotes the reaction [[1-Methyl-3-isobutylxanthine co-treated with INS1 protein co-treated with Dexamethasone] results in increased fat cell differentiation]], in 3T3-L1 Cells (PMID 34800597)
- perfluorohexanesulfonic acid promotes the reaction [[1-Methyl-3-isobutylxanthine co-treated with INS1 protein co-treated with Dexamethasone] results in increased fat cell differentiation], in 3T3-L1 Cells (PMID 34800597)
- perfluorohexanesulfonic acid promotes the reaction [Rosiglitazone promotes the reaction [[1-Methyl-3-isobutylxanthine co-treated with INS1 protein co-treated with Dexamethasone] results in increased fat cell differentiation]], in 3T3-L1 Cells (PMID 34800597)
- perfluorohexanoic acid promotes the reaction [Rosiglitazone promotes the reaction [[1-Methyl-3-isobutylxanthine co-treated with INS1 protein co-treated with Dexamethasone] results in increased fat cell differentiation]], in 3T3-L1 Cells (PMID 34800597)
- perfluoro-n-heptanoic acid promotes the reaction [Rosiglitazone promotes the reaction [[1-Methyl-3-isobutylxanthine co-treated with INS1 protein co-treated with Dexamethasone] results in increased fat cell differentiation]], in 3T3-L1 Cells (PMID 34800597)
- perfluoro-n-nonanoic acid promotes the reaction [Rosiglitazone promotes the reaction [[1-Methyl-3-isobutylxanthine co-treated with INS1 protein co-treated with Dexamethasone] results in increased fat cell differentiation]], in 3T3-L1 Cells (PMID 34800597)
- perfluorooctane sulfonic acid inhibits the reaction [[1-Methyl-3-isobutylxanthine co-treated with INS1 protein co-treated with Dexamethasone] results in increased fat cell differentiation], in 3T3-L1 Cells (PMID 34800597)
- perfluorooctane sulfonic acid promotes the reaction [Rosiglitazone promotes the reaction [[1-Methyl-3-isobutylxanthine co-treated with INS1 protein co-treated with Dexamethasone] results in increased fat cell differentiation]], in 3T3-L1 Cells (PMID 34800597)
- perfluorooctanoic acid promotes the reaction [Rosiglitazone promotes the reaction [[1-Methyl-3-isobutylxanthine co-treated with INS1 protein co-treated with Dexamethasone] results in increased fat cell differentiation]], in 3T3-L1 Cells (PMID 34800597)
- phenylacetic acid promotes the reaction [[INS1 protein co-treated with Dexamethasone co-treated with 1-Methyl-3-isobutylxanthine] results in increased fat cell differentiation], in 3T3-L1 Cells (PMID 26972250)
- Pioglitazone promotes the reaction [[Ascorbic Acid co-treated with beta-glycerophosphoric acid co-treated with Dexamethasone co-treated with INS protein] results in increased fat cell differentiation], in Bone Marrow, Stromal Cells, Cells, Cultured (PMID 32473317)
- Pioglitazone promotes the reaction [[Dexamethasone co-treated with 1-Methyl-3-isobutylxanthine co-treated with INS protein] results in increased fat cell differentiation], in 3T3-L1 Cells (PMID 32473317)
- Pioglitazone promotes the reaction [[Dexamethasone co-treated with 1-Methyl-3-isobutylxanthine co-treated with INS protein] results in increased fat cell differentiation], in Skull, Bone Marrow, Stromal Cells, Cell Line (PMID 32473317)
- potassium chromate(VI) inhibits the reaction [[INS1 protein co-treated with Dexamethasone co-treated with 1-Methyl-3-isobutylxanthine] results in increased fat cell differentiation], in 3T3 Cells (PMID 24576443)
- potassium chromate(VI) inhibits the reaction [[INS1 protein co-treated with Dexamethasone co-treated with 1-Methyl-3-isobutylxanthine] results in increased fat cell differentiation], in Fibroblasts, Cells, Cultured (PMID 24576443)
- PPARG protein affects the reaction [[daidzein promotes the reaction [[1-Methyl-3-isobutylxanthine co-treated with Dexamethasone co-treated with INS protein] results in increased fat cell differentiation]] which results in increased expression of FABP4 mRNA], in 3T3-L1 Cells (PMID 30920877)
- PPARG protein affects the reaction [[daidzein promotes the reaction [[1-Methyl-3-isobutylxanthine co-treated with Dexamethasone co-treated with INS protein] results in increased fat cell differentiation]] which results in increased expression of PCK1 mRNA], in 3T3-L1 Cells (PMID 30920877)
- PPARG protein affects the reaction [[daidzein promotes the reaction [[1-Methyl-3-isobutylxanthine co-treated with Dexamethasone co-treated with INS protein] results in increased fat cell differentiation]] which results in increased expression of PLAAT3 mRNA], in 3T3-L1 Cells (PMID 30920877)
- PPARG protein affects the reaction [[Genistein promotes the reaction [[1-Methyl-3-isobutylxanthine co-treated with Dexamethasone co-treated with INS protein] results in increased fat cell differentiation]] which results in increased expression of FABP4 mRNA], in 3T3-L1 Cells (PMID 30920877)
- PPARG protein affects the reaction [[Genistein promotes the reaction [[1-Methyl-3-isobutylxanthine co-treated with Dexamethasone co-treated with INS protein] results in increased fat cell differentiation]] which results in increased expression of PCK1 mRNA], in 3T3-L1 Cells (PMID 30920877)
- PPARG protein affects the reaction [[Genistein promotes the reaction [[1-Methyl-3-isobutylxanthine co-treated with Dexamethasone co-treated with INS protein] results in increased fat cell differentiation]] which results in increased expression of PLAAT3 mRNA], in 3T3-L1 Cells (PMID 30920877)
- PPARG protein affects the reaction [[Rosiglitazone promotes the reaction [[1-Methyl-3-isobutylxanthine co-treated with Dexamethasone co-treated with INS protein] results in increased fat cell differentiation]] which results in increased expression of FABP4 mRNA], in 3T3-L1 Cells (PMID 30920877)
- PPARG protein affects the reaction [[Rosiglitazone promotes the reaction [[1-Methyl-3-isobutylxanthine co-treated with Dexamethasone co-treated with INS protein] results in increased fat cell differentiation]] which results in increased expression of PCK1 mRNA], in 3T3-L1 Cells (PMID 30920877)
- PPARG protein affects the reaction [[Rosiglitazone promotes the reaction [[1-Methyl-3-isobutylxanthine co-treated with Dexamethasone co-treated with INS protein] results in increased fat cell differentiation]] which results in increased expression of PLAAT3 mRNA], in 3T3-L1 Cells (PMID 30920877)
- propargylglycine affects the reaction [[[Dexamethasone co-treated with 1-Methyl-3-isobutylxanthine co-treated with INS1 protein] results in increased fat cell differentiation] which affects the expression of CEBPA mRNA], in 3T3-L1 Cells (PMID 31154084)
- propargylglycine affects the reaction [[[Dexamethasone co-treated with 1-Methyl-3-isobutylxanthine co-treated with INS1 protein] results in increased fat cell differentiation] which affects the expression of DGAT1 mRNA], in 3T3-L1 Cells (PMID 31154084)
- propargylglycine affects the reaction [[[Dexamethasone co-treated with 1-Methyl-3-isobutylxanthine co-treated with INS1 protein] results in increased fat cell differentiation] which affects the expression of FASN mRNA], in 3T3-L1 Cells (PMID 31154084)
- propargylglycine affects the reaction [[[Dexamethasone co-treated with 1-Methyl-3-isobutylxanthine co-treated with INS1 protein] results in increased fat cell differentiation] which affects the expression of IL6 mRNA], in 3T3-L1 Cells (PMID 31154084)
- propargylglycine affects the reaction [[[Dexamethasone co-treated with 1-Methyl-3-isobutylxanthine co-treated with INS1 protein] results in increased fat cell differentiation] which affects the expression of LIPE mRNA], in 3T3-L1 Cells (PMID 31154084)
